Pathway: protein ubiquitination
Organism: Pongo abelii (Sumatran orangutan) (Pongo pygmaeus abelii) (part 1 of 2)

Class: Protein modification

Member: Anaphase-promoting complex subunit 11, gene ANAPC11, UniProt Q5R8A2
  Location: Cytoplasm. Nucleus
  Function: Component of the anaphase promoting complex/cyclosome (APC/C), a cell cycle-regulated E3 ubiquitin ligase that controls progression through the cell cycle (By similarity). Together with ANAPC2, forms the catalytic component of the E3 ubiquitin ligase complex (By similarity). APC/C acts by mediating ubiquitination and subsequent degradation of target proteins: it mainly mediates the formation of 'Lys-11'-linked polyubiquitin chains and, to a lower extent, the formation of 'Lys-48'- and 'Lys-63'-linked polyubiquitin chains (By similarity). APC/C catalyzes assembly of branched 'Lys-11'-/'Lys-48'-linked branched ubiquitin chains on target proteins (By similarity). APC/C is activated by CDC20 in the metaphase/anaphase transition of cell cycle, targeting the degradation of cyclin B and securin (By similarity). APC/C is regulated by the mitotic checkpoint complex (MCC), which inhibits APC/C and delays chromosome segregation (By similarity).
  Evidence for the pathway: by similarity
Member: Anaphase-promoting complex subunit 13, gene ANAPC13, UniProt Q5RBV4
  Location: Nucleus
  Function: Component of the anaphase promoting complex/cyclosome (APC/C), a cell cycle-regulated E3 ubiquitin ligase that controls progression through the cell cycle (By similarity). APC/C acts by mediating ubiquitination and subsequent degradation of target proteins: it mainly mediates the formation of 'Lys-11'-linked polyubiquitin chains and, to a lower extent, the formation of 'Lys-48'- and 'Lys-63'-linked polyubiquitin chains (By similarity). APC/C catalyzes assembly of branched 'Lys-11'-/'Lys-48'-linked branched ubiquitin chains on target proteins (By similarity). APC/C is activated by CDC20 in the metaphase/anaphase transition of cell cycle, targeting the degradation of cyclin B and securin (By similarity). APC/C is regulated by the mitotic checkpoint complex (MCC), which inhibits APC/C and delays chromosome segregation (By similarity).
  Evidence for the pathway: by similarity
Member: Anaphase-promoting complex subunit 16, gene ANAPC16, UniProt Q5REH8
  Location: Cytoplasm. Nucleus. Chromosome, centromere, kinetochore
  Function: Component of the anaphase promoting complex/cyclosome (APC/C), a cell cycle-regulated E3 ubiquitin ligase that controls progression through the cell cycle (By similarity). APC/C acts by mediating ubiquitination and subsequent degradation of target proteins: it mainly mediates the formation of 'Lys-11'-linked polyubiquitin chains and, to a lower extent, the formation of 'Lys-48'- and 'Lys-63'-linked polyubiquitin chains (By similarity). APC/C catalyzes assembly of branched 'Lys-11'-/'Lys-48'-linked branched ubiquitin chains on target proteins (By similarity). APC/C is activated by CDC20 in the metaphase/anaphase transition of cell cycle, targeting the degradation of cyclin B and securin (By similarity). APC/C is regulated by the mitotic checkpoint complex (MCC), which inhibits APC/C and delays chromosome segregation (By similarity).
  Evidence for the pathway: by similarity
Member: Anaphase-promoting complex subunit 4, gene ANAPC4, UniProt Q5RAQ5
  Location: Nucleus
  Function: Component of the anaphase promoting complex/cyclosome (APC/C), a cell cycle-regulated E3 ubiquitin ligase that controls progression through the cell cycle (By similarity). APC/C acts by mediating ubiquitination and subsequent degradation of target proteins: it mainly mediates the formation of 'Lys-11'-linked polyubiquitin chains and, to a lower extent, the formation of 'Lys-48'- and 'Lys-63'-linked polyubiquitin chains (By similarity). APC/C catalyzes assembly of branched 'Lys-11'-/'Lys-48'-linked branched ubiquitin chains on target proteins (By similarity). APC/C is activated by CDC20 in the metaphase/anaphase transition of cell cycle, targeting the degradation of cyclin B and securin (By similarity). APC/C is regulated by the mitotic checkpoint complex (MCC), which inhibits APC/C and delays chromosome segregation (By similarity).
  Evidence for the pathway: by similarity
Member: Anaphase-promoting complex subunit 5, gene ANAPC5, UniProt Q5RE52
  Location: Nucleus. Cytoplasm, cytoskeleton, spindle
  Function: Component of the anaphase promoting complex/cyclosome (APC/C), a cell cycle-regulated E3 ubiquitin ligase that controls progression through the cell cycle (By similarity). APC/C acts by mediating ubiquitination and subsequent degradation of target proteins: it mainly mediates the formation of 'Lys-11'-linked polyubiquitin chains and, to a lower extent, the formation of 'Lys-48'- and 'Lys-63'-linked polyubiquitin chains (By similarity). APC/C catalyzes assembly of branched 'Lys-11'-/'Lys-48'-linked branched ubiquitin chains on target proteins (By similarity). APC/C is activated by CDC20 in the metaphase/anaphase transition of cell cycle, targeting the degradation of cyclin B and securin (By similarity). APC/C is regulated by the mitotic checkpoint complex (MCC), which inhibits APC/C and delays chromosome segregation (By similarity).
  Evidence for the pathway: by similarity
Member: Ankyrin repeat and SOCS box protein 11, gene ASB11, UniProt Q5RFS1
  Location: Endoplasmic reticulum
  Function: Substrate-recognition component of a cullin-5-RING E3 ubiquitin-protein ligase complex (ECS complex, also named CRL5 complex), which mediates the ubiquitination and subsequent proteasomal degradation of target proteins, such as BIK, DIRAS2 and RPN1. The ECS(ASB11) complex acts as a regulator of the endoplasmic reticulum unfolded protein response by mediating ubiquitination and degradation of BIK.
  Evidence for the pathway: by similarity
Member: Ankyrin repeat and SOCS box protein 6, gene ASB6, UniProt Q5R4M7
  Location: Cytoplasm
  Function: Probable substrate-recognition component of a SCF-like ECS (Elongin-Cullin-SOCS-box protein) E3 ubiquitin-protein ligase complex which mediates the ubiquitination and subsequent proteasomal degradation of target proteins. May play a role in the regulation of cell proliferation and autophagy by promoting the ubiquitination and degradation of SQSTM1.
Member: Ankyrin repeat and SOCS box protein 7, gene ASB7, UniProt Q5RCK5
  Location: Chromosome. Nucleus
  Function: Substrate-recognition component of a cullin-5-RING E3 ubiquitin-protein ligase complex (ECS complex, also named CRL5 complex), which mediates the ubiquitination and subsequent proteasomal degradation of target proteins, such as LZTS1, PSRC1 and SUV39H1. The ECS(ASB7) complex acts as a negative regulator of H3K9me3 histone mark by mediating ubiquitination and degradation of SUV39H1: ASB7 is recruited to heterochromatin by CBX5 (HP1 alpha), where it associates with SUV39H1, promoting the ubiquitin-proteasome-mediated degradation of SUV39H1. During mitosis, ASB7 is phosphorylated and inactivated, allowing SUV39H1 activity. The ECS(ASB7) complex also plays a role in spindle dynamics and genome integrity by targeting the mitotic progression protein PSRC1 for proteasomal degradation in a cell cycle-dependent manner (By similarity). Also participates in meiosis by mediating the proper attachment between kinetochores and microtubules (By similarity).
  Evidence for the pathway: by similarity
Member: Ankyrin repeat and SOCS box protein 8, gene ASB8, UniProt Q5R6D7
  Location: Cytoplasm
  Function: May be a substrate-recognition component of a SCF-like ECS (Elongin-Cullin-SOCS-box protein) E3 ubiquitin-protein ligase complex which mediates the ubiquitination and subsequent proteasomal degradation of target proteins. Inhibits IFN-beta production through the IRF3 signaling pathway by targeting TBK1 via 'Lys-48'-linked ubiquitination, leading to its proteasomal degradation.
Member: Anaphase-promoting complex subunit CDC26, gene CDC26, UniProt Q5RAQ7
  Location: Nucleus
  Function: Component of the anaphase promoting complex/cyclosome (APC/C), a cell cycle-regulated E3 ubiquitin ligase that controls progression through the cell cycle (By similarity). Together with the RING-H2 protein ANAPC11, forms the catalytic component of the E3 ubiquitin ligase complex (By similarity). APC/C acts by mediating ubiquitination and subsequent degradation of target proteins: it mainly mediates the formation of 'Lys-11'-linked polyubiquitin chains and, to a lower extent, the formation of 'Lys-48'- and 'Lys-63'-linked polyubiquitin chains (By similarity). APC/C catalyzes assembly of branched 'Lys-11'-/'Lys-48'-linked branched ubiquitin chains on target proteins (By similarity). APC/C is activated by CDC20 in the metaphase/anaphase transition of cell cycle, targeting the degradation of cyclin B and securin (By similarity). APC/C is regulated by the mitotic checkpoint complex (MCC), which inhibits APC/C and delays chromosome segregation (By similarity). May recruit the E2 ubiquitin-conjugating enzymes to the complex (By similarity).
  Evidence for the pathway: by similarity
Member: E3 ubiquitin-protein ligase CHFR, gene CHFR, UniProt Q5RF77, EC 2.3.2.27
  S-ubiquitinyl-[E2 ubiquitin-conjugating enzyme]-L-cysteine + [acceptor protein]-L-lysine = [E2 ubiquitin-conjugating enzyme]-L-cysteine + N(6)-ubiquitinyl-[acceptor protein]-L-lysine.
  Location: Nucleus, PML body
  Function: E3 ubiquitin-protein ligase that functions in the antephase checkpoint by actively delaying passage into mitosis in response to microtubule poisons. Acts in early prophase before chromosome condensation, when the centrosome move apart from each other along the periphery of the nucleus. Probably involved in signaling the presence of mitotic stress caused by microtubule poisons by mediating the 'Lys-48'-linked ubiquitination of target proteins, leading to their degradation by the proteasome. Promotes the ubiquitination and subsequent degradation of AURKA and PLK1. Probably acts as a tumor suppressor, possibly by mediating the polyubiquitination of HDAC1, leading to its degradation. May also promote the formation of 'Lys-63'-linked polyubiquitin chains and functions with the specific ubiquitin-conjugating UBC13-MMS2 (UBE2N-UBE2V2) heterodimer. Substrates that are polyubiquitinated at 'Lys-63' are usually not targeted for degradation, but are rather involved in signaling cellular stress.
Member: Protein cereblon, gene CRBN, UniProt Q5R6Y2
  Location: Cytoplasm. Nucleus. Membrane; Peripheral membrane protein
  Function: Substrate recognition component of a DCX (DDB1-CUL4-X-box) E3 protein ligase complex that mediates the ubiquitination and subsequent proteasomal degradation of target proteins, such as MEIS2, ILF2, GLUL, IKZF1 and CSNK1A1 (By similarity). Normal degradation of key regulatory proteins is required for normal limb outgrowth and expression of the fibroblast growth factor FGF8 (By similarity). Maintains presynaptic glutamate release and consequently cognitive functions, such as memory and learning, by negatively regulating large-conductance calcium-activated potassium (BK) channels in excitatory neurons (By similarity). Likely to function by regulating the assembly and neuronal surface expression of BK channels via its interaction with KCNT1 (By similarity). May also be involved in regulating anxiety-like behaviors via a BK channel-independent mechanism (By similarity). Plays a negative role in TLR4 signaling by interacting with TRAF6 and ECSIT, leading to inhibition of ECSIT ubiquitination, an important step of the signaling (By similarity).
  Evidence for the pathway: by similarity
Member: Cullin-1, gene CUL1, UniProt Q5R4G6
  Function: Core component of multiple cullin-RING-based SCF (SKP1-CUL1-F-box protein) E3 ubiquitin-protein ligase complexes, which mediate the ubiquitination of proteins involved in cell cycle progression, signal transduction and transcription. SCF complexes and ARIH1 collaborate in tandem to mediate ubiquitination of target proteins (By similarity). In the SCF complex, serves as a rigid scaffold that organizes the SKP1-F-box protein and RBX1 subunits. May contribute to catalysis through positioning of the substrate and the ubiquitin-conjugating enzyme (By similarity). The E3 ubiquitin-protein ligase activity of the complex is dependent on the neddylation of the cullin subunit and exchange of the substrate recognition component is mediated by TIP120A/CAND1 (By similarity). The E3 ubiquitin-protein ligase activity is regulated by the COP9 signalosome (CSN), which restores the ligase to its inactive state and resets the ligase for substrate recognition by reversing the activating neddylation on the cullin (By similarity). The functional specificity of the SCF complex depends on the F-box protein as substrate recognition component (By similarity). SCF(BTRC) and SCF(FBXW11) direct ubiquitination of CTNNB1 and participate in Wnt signaling. SCF(FBXW11) directs ubiquitination of phosphorylated NFKBIA. SCF(BTRC) directs ubiquitination of NFKBIB, NFKBIE, ATF4, SMAD3, SMAD4, CDC25A, FBXO5 and probably NFKB2. SCF(BTRC) and/or SCF(FBXW11) direct ubiquitination of CEP68. SCF(SKP2) directs ubiquitination of phosphorylated CDKN1B/p27kip and is involved in regulation of G1/S transition. SCF(SKP2) directs ubiquitination of ORC1, CDT1, RBL2, ELF4, CDKN1A, RAG2, FOXO1A, and probably MYC and TAL1. SCF(FBXW7) directs ubiquitination of cyclin E, NOTCH1 released notch intracellular domain (NICD), and probably PSEN1. SCF(FBXW2) directs ubiquitination of GCM1. SCF(FBXO32) directs ubiquitination of MYOD1. SCF(FBXO7) directs ubiquitination of BIRC2 and DLGAP5. SCF(FBXO33) directs ubiquitination of YBX1. SCF(FBXO1) directs ubiquitination of BCL6 and DTL but does not seem to direct ubiquitination of TP53. SCF(BTRC) mediates the ubiquitination of NFKBIA at 'Lys-21' and 'Lys-22'; the degradation frees the associated NFKB1-RELA dimer to translocate into the nucleus and to activate transcription. SCF(CCNF) directs ubiquitination of CCP110. SCF(FBXL3) and SCF(FBXL21) direct ubiquitination of CRY1 and CRY2. SCF(FBXO9) directs ubiquitination of TTI1 and TELO2. SCF(FBXO10) directs ubiquitination of BCL2. Interacts with COPS9. Interacts with KAT7, probably as part of an SCF complex; the interaction mediates KAT7 ubiquitination. Neddylated CUL1-RBX1 ubiquitinates p53/TP53 recruited by Cul7-RING(FBXW8) complex (By similarity). SCF(BTRC) directs 'Lys-48'-linked ubiquitination of UBR2 in the T-cell receptor signaling pathway (By similarity). The SCF(FBXO31) protein ligase complex specifically mediates the ubiquitination of proteins amidated at their C-terminus in response to oxidative stress (By similarity).
  Evidence for the pathway: by similarity
Member: Cullin-2, gene CUL2, UniProt Q5RCF3
  Location: Nucleus
  Function: Core component of multiple cullin-RING-based ECS (ElonginB/C-CUL2/5-SOCS-box protein) E3 ubiquitin-protein ligase complexes, which mediate the ubiquitination of target proteins. CUL2 may serve as a rigid scaffold in the complex and may contribute to catalysis through positioning of the substrate and the ubiquitin-conjugating enzyme. The E3 ubiquitin-protein ligase activity of the complex is dependent on the neddylation of the cullin subunit and is inhibited by the association of the deneddylated cullin subunit with TIP120A/CAND1. The functional specificity of the ECS complex depends on the substrate recognition component. ECS(VHL) mediates the ubiquitination of hypoxia-inducible factor (HIF). A number of ECS complexes (containing either KLHDC2, KLHDC3, KLHDC10, APPBP2, FEM1A, FEM1B or FEM1C as substrate-recognition component) are part of the DesCEND (destruction via C-end degrons) pathway, which recognizes a C-degron located at the extreme C terminus of target proteins, leading to their ubiquitination and degradation. ECS complexes and ARIH1 collaborate in tandem to mediate ubiquitination of target proteins (By similarity). ECS(LRR1) ubiquitinates MCM7 and promotes CMG replisome disassembly by VCP and chromatin extraction during S-phase (By similarity).
  Evidence for the pathway: by similarity
Member: Cullin-5, gene CUL5, UniProt Q5RB36
  Location: Nucleus
  Function: Core component of multiple cullin-5-RING E3 ubiquitin-protein ligase complexes (ECS complexes, also named CRL5 complexes), which mediate the ubiquitination and subsequent proteasomal degradation of target proteins. Acts a scaffold protein that contributes to catalysis through positioning of the substrate and the ubiquitin-conjugating enzyme. The functional specificity of the E3 ubiquitin-protein ligase complex depends on the variable SOCS box-containing substrate recognition component (By similarity). Acts as a key regulator of neuron positioning during cortex development: component of various SOCS-containing ECS complexes, such as the ECS(SOCS7) complex, that regulate reelin signaling by mediating ubiquitination and degradation of DAB1 (By similarity). ECS(SOCS1) seems to direct ubiquitination of JAK2. The ECS(SOCS2) complex mediates the ubiquitination and subsequent proteasomal degradation of phosphorylated EPOR and GHR. The ECS(SPSB3) complex catalyzes ubiquitination of nuclear CGAS. ECS(KLHDC1) complex is part of the DesCEND (destruction via C-end degrons) pathway and mediates ubiquitination and degradation of truncated SELENOS selenoprotein produced by failed UGA/Sec decoding, which ends with a glycine. The ECS(ASB9) complex mediates ubiquitination and degradation of CKB. As part of some ECS complex, promotes 'Lys-11'-linked ubiquitination and degradation of BTRC. As part of a multisubunit ECS complex, polyubiquitinates monoubiquitinated POLR2A. As part of the ECS(RAB40C) complex, mediates ANKRD28 ubiquitination and degradation, thereby inhibiting protein phosphatase 6 (PP6) complex activity and focal adhesion assembly during cell migration. As part of the ECS(RAB40A) complex, mediates RHOU 'Lys-48'-linked ubiquitination and degradation, thus inhibiting focal adhesion disassembly during cell migration. As part of the ECS(RAB40B) complex, mediates LIMA1/EPLIN and RAP2 ubiquitination, thereby regulating actin cytoskeleton dynamics and stress fiber formation during cell migration. The ECS(ASB7) complex acts a negative regulator of H3K9me3 histone mark by mediating ubiquitination and degradation of SUV39H1. As part of the ECS(LRRC58) complex, mediates CDO1 ubiquitination and degradation, regulating cysteine catabolism. May form a cell surface vasopressin receptor (By similarity).
  Evidence for the pathway: by similarity
Member: Cullin-7, gene CUL7, UniProt Q5RCJ3
  Location: Cytoplasm. Cytoplasm, cytoskeleton, microtubule organizing center, centrosome. Cytoplasm, perinuclear region. Golgi apparatus
  Function: Core component of the 3M and Cul7-RING(FBXW8) complexes, which mediate the ubiquitination and subsequent proteasomal degradation of target proteins (By similarity). Core component of the 3M complex, a complex required to regulate microtubule dynamics and genome integrity (By similarity). It is unclear how the 3M complex regulates microtubules, it could act by controlling the level of a microtubule stabilizer (By similarity). The Cul7-RING(FBXW8) complex alone lacks ubiquitination activity and does not promote polyubiquitination and proteasomal degradation of p53/TP53 (By similarity). However it mediates recruitment of p53/TP53 for ubiquitination by neddylated CUL1-RBX1 (By similarity). Interaction with CUL9 is required to inhibit CUL9 activity and ubiquitination of BIRC5 (By similarity). The Cul7-RING(FBXW8) complex also mediates ubiquitination and consequent degradation of target proteins such as GORASP1, IRS1 and MAP4K1/HPK1 (By similarity). Ubiquitination of GORASP1 regulates Golgi morphogenesis and dendrite patterning in brain (By similarity). Mediates ubiquitination and degradation of IRS1 in a mTOR-dependent manner: the Cul7-RING(FBXW8) complex recognizes and binds IRS1 previously phosphorylated by S6 kinase (RPS6KB1 or RPS6KB2) (By similarity). The Cul7-RING(FBXW8) complex also mediates ubiquitination of MAP4K1/HPK1: recognizes and binds autophosphorylated MAP4K1/HPK1, leading to its degradation, thereby affecting cell proliferation and differentiation (By similarity). Acts as a regulator in trophoblast cell epithelial-mesenchymal transition and placental development (By similarity). While the Cul7-RING(FBXW8) and the 3M complexes are associated and involved in common processes, CUL7 and the Cul7-RING(FBXW8) complex may have additional functions (By similarity). Probably plays a role in the degradation of proteins involved in endothelial proliferation and/or differentiation (By similarity).
Member: DDB1- and CUL4-associated factor 11, gene DCAF11, UniProt Q5R7H5
  Function: May function as a substrate receptor for CUL4-DDB1 E3 ubiquitin-protein ligase complex.
Member: DDB1- and CUL4-associated factor 13, gene DCAF13, UniProt Q5R4T8
  Location: Nucleus, nucleolus
  Function: Part of the small subunit (SSU) processome, first precursor of the small eukaryotic ribosomal subunit. During the assembly of the SSU processome in the nucleolus, many ribosome biogenesis factors, an RNA chaperone and ribosomal proteins associate with the nascent pre-rRNA and work in concert to generate RNA folding, modifications, rearrangements and cleavage as well as targeted degradation of pre-ribosomal RNA by the RNA exosome. Participates in the 18S rRNA processing in growing oocytes, being essential for oocyte nonsurrounded nucleolus (NSN) to surrounded nucleolus (SN) transition.
  Function: Substrate-recognition component of a DCX (DDB1-CUL4-X-box) E3 ubiquitin-protein ligase complex that plays a key role in embryo preimplantation and is required for normal meiotic cycle progression in oocytes (By similarity). Acts as a maternal factor that regulates oocyte and zygotic chromatin tightness during maternal to zygotic transition (By similarity). Also involved in the transformation of the endometrium into the decidua, known as decidualization, providing a solid foundation for implantation of blastocysts. Recognizes the histone methyltransferases SUV39H1 and SUV39H2 and directs them to polyubiquitination and proteasomal degradation, which facilitates the H3K9me3 removal and early zygotic gene expression, essential steps for progressive genome reprogramming and the establishment of pluripotency during preimplantation embryonic development. Supports the spindle assembly and chromosome condensation during oocyte meiotic division by targeting the polyubiquitination and degradation of PTEN, a lipid phosphatase that inhibits PI3K pathway as well as oocyte growth and maturation (By similarity). Targets PMP22 for polyubiquitination and proteasomal degradation (By similarity).
Member: DDB1- and CUL4-associated factor 6, gene DCAF6, UniProt Q5R9B8
  Location: Nucleus
  Function: Ligand-dependent coactivator of nuclear receptors. Enhance transcriptional activity of the nuclear receptors NR3C1 and AR. May function as a substrate receptor for CUL4-DDB1 E3 ubiquitin-protein ligase complex (By similarity).
Member: DDB1- and CUL4-associated factor 8, gene DCAF8, UniProt Q5R448
  Location: Nucleus. Cytoplasm
  Function: May function as a substrate receptor for CUL4-DDB1 E3 ubiquitin-protein ligase complex.
Member: DET1- and DDB1-associated protein 1, gene DDA1, UniProt Q5RD86
  Function: Functions as a component of numerous distinct DCX (DDB1-CUL4-X-box) E3 ubiquitin-protein ligase complexes which mediate the ubiquitination and subsequent proteasomal degradation of target proteins. In the DCX complexes, acts as a scaffolding subunit required to stabilize the complex.
  Evidence for the pathway: by similarity
Member: DNA damage-binding protein 1, gene DDB1, UniProt Q5R649
  Location: Cytoplasm. Nucleus
  Function: Involved in DNA repair and protein ubiquitination, as part of the UV-DDB complex and DCX (DDB1-CUL4-X-box) complexes, respectively (By similarity). Core component of the UV-DDB complex (UV-damaged DNA-binding protein complex), a complex that recognizes UV-induced DNA damage and recruits proteins of the nucleotide excision repair pathway (the NER pathway) to initiate DNA repair (By similarity). The UV-DDB complex preferentially binds to cyclobutane pyrimidine dimers (CPD), 6-4 photoproducts (6-4 PP), apurinic sites and short mismatches. Component of numerous distinct DCX (DDB1-CUL4-X-box) E3 ubiquitin-protein ligase complexes which mediate the ubiquitination and subsequent proteasomal degradation of target proteins (By similarity). The functional specificity of the DCX E3 ubiquitin-protein ligase complex is determined by the variable substrate recognition component recruited by DDB1 (By similarity). DCX(DDB2) (also known as DDB1-CUL4-ROC1, CUL4-DDB-ROC1 and CUL4-DDB-RBX1) may ubiquitinate histone H2A, histone H3 and histone H4 at sites of UV-induced DNA damage (By similarity). The ubiquitination of histones may facilitate their removal from the nucleosome and promote subsequent DNA repair (By similarity). DCX(DDB2) also ubiquitinates XPC, which may enhance DNA-binding by XPC and promote NER (By similarity). DCX(DTL) plays a role in PCNA-dependent polyubiquitination of CDT1 and MDM2-dependent ubiquitination of TP53 in response to radiation-induced DNA damage and during DNA replication (By similarity). DCX(ERCC8) (the CSA complex) plays a role in transcription-coupled repair (TCR) (By similarity). The DDB1-CUL4A-DTL E3 ligase complex regulates the circadian clock function by mediating the ubiquitination and degradation of CRY1 (By similarity). DDB1-mediated CRY1 degradation promotes FOXO1 protein stability and FOXO1-mediated gluconeogenesis in the liver (By similarity). By acting on TET dioxygenases, essential for oocyte maintenance at the primordial follicle stage, hence essential for female fertility (By similarity). Maternal factor required for proper zygotic genome activation and genome reprogramming (By similarity).
  Evidence for the pathway: by similarity
Member: E3 ubiquitin-protein ligase DTX3, gene DTX3, UniProt Q5REG4, EC 2.3.2.27
  S-ubiquitinyl-[E2 ubiquitin-conjugating enzyme]-L-cysteine + [acceptor protein]-L-lysine = [E2 ubiquitin-conjugating enzyme]-L-cysteine + N(6)-ubiquitinyl-[acceptor protein]-L-lysine.
  Location: Cytoplasm. Nucleus
Member: F-box/LRR-repeat protein 2, gene FBXL2, UniProt Q5R3Z8
  Location: Membrane; Lipid-anchor
  Function: Calcium-activated substrate recognition component of the SCF (SKP1-cullin-F-box protein) E3 ubiquitin-protein ligase complex, SCF(FBXL2), which mediates the ubiquitination and subsequent proteasomal degradation of target proteins (By similarity). Unlike many F-box proteins, FBXL2 does not seem to target phosphodegron within its substrates but rather calmodulin-binding motifs and is thereby antagonized by calmodulin. This is the case for the cyclins CCND2 and CCND3 which polyubiquitination and subsequent degradation are inhibited by calmodulin. Through CCND2 and CCND3 degradation induces cell-cycle arrest in G(0). SCF(FBXL2) also mediates PIK3R2 ubiquitination and proteasomal degradation thereby regulating phosphatidylinositol 3-kinase signaling and autophagy (By similarity). PCYT1A monoubiquitination by SCF(FBXL2) and subsequent degradation regulates synthesis of phosphatidylcholine, which is utilized for formation of membranes and of pulmonary surfactant. The SCF(FBXL2) complex acts as a regulator of inflammation by mediating ubiquitination and degradation of TRAF proteins (TRAF1, TRAF2, TRAF3, TRAF4, TRAF5 and TRAF6) (By similarity). The SCF(FBXL2) complex acts as a negative regulator of the NLRP3 inflammasome by mediating ubiquitination and degradation of NLRP3 (By similarity). The GGTase-3 complex, composed of PTAR1 and RABGGTB, geranylgeranylates and targets FBXL2 to the cellular membranes, where FBXL2 forms part of the SCF(FBXL2) complex that mediates the degradation of membrane-anchored proteins (By similarity).
  Evidence for the pathway: by similarity
Member: F-box/LRR-repeat protein 5, gene FBXL5, UniProt Q5R6E1
  Cofactors: [2Fe-2S] cluster
  Regulation: An iron-sulfur cluster promotes IRP2 polyubiquitination and degradation in response to both iron and oxygen concentrations.
  Location: Cytoplasm, perinuclear region. Nucleus
  Function: Component of some SCF (SKP1-cullin-F-box) protein ligase complex that plays a central role in iron homeostasis by promoting the ubiquitination and subsequent degradation of IREB2/IRP2. The C-terminal domain of FBXL5 contains a redox-sensitive [2Fe-2S] cluster that, upon oxidation, promotes binding to IRP2 to effect its oxygen-dependent degradation. Under iron deficiency conditions, the N-terminal hemerythrin-like (Hr) region, which contains a diiron metal center, cannot bind iron and undergoes conformational changes that destabilize the FBXL5 protein and cause its ubiquitination and degradation. When intracellular iron levels start rising, the Hr region is stabilized. Additional increases in iron levels facilitate the assembly and incorporation of a redox active [2Fe-2S] cluster in the C-terminal domain. Only when oxygen level is high enough to maintain the cluster in its oxidized state can FBXL5 recruit IRP2 as a substrate for polyubiquitination and degradation. Promotes ubiquitination and subsequent degradation of the dynactin complex component DCTN1. Within the nucleus, promotes the ubiquitination of SNAI1; preventing its interaction with DNA and promoting its degradation. Negatively regulates DNA damage response by mediating the ubiquitin-proteasome degradation of the DNA repair protein NABP2.
Member: Probable E3 ubiquitin-protein ligase HECTD2, gene HECTD2, UniProt Q5RD78, EC 2.3.2.26
  S-ubiquitinyl-[E2 ubiquitin-conjugating enzyme]-L-cysteine + [acceptor protein]-L-lysine = [E2 ubiquitin-conjugating enzyme]-L-cysteine + N(6)-ubiquitinyl-[acceptor protein]-L-lysine.
  Evidence for the pathway: by similarity
Member: Kelch repeat and BTB domain-containing protein 2, gene KBTBD2, UniProt Q5RDY3
  Function: Substrate-specific adapter of a BCR (BTB-CUL3-RBX1) E3 ubiquitin ligase complex that acts as a regulator of the insulin signaling pathway, modulating insulin sensitivity by limiting PIK3R1/p85alpha abundance in adipocytes. Targets PIK3R1, the regulatory subunit of phosphatidylinositol 3-kinase (PI3K), for 'Lys-48'-linked polyubiquitination and proteasome-mediated degradation.
  Evidence for the pathway: by similarity
Member: Kelch-like ECH-associated protein 1, gene KEAP1, UniProt Q5R774
  Regulation: Ubiquitin ligase activity of the BCR(KEAP1) complex is inhibited by oxidative stress and electrophile metabolites such as sulforaphane. Electrophile metabolites react with reactive cysteine residues in KEAP1 and trigger non-enzymatic covalent modifications of these cysteine residues, leading to inactivate the ubiquitin ligase activity of the BCR(KEAP1) complex. Selective autophagy also inactivates the BCR(KEAP1) complex via interaction between KEAP1 and SQSTM1/p62, which sequesters the complex in inclusion bodies and promotes its degradation.
  Location: Cytoplasm. Nucleus
  Function: Substrate-specific adapter of a BCR (BTB-CUL3-RBX1) E3 ubiquitin ligase complex that regulates the response to oxidative stress by targeting NFE2L2/NRF2 for ubiquitination. KEAP1 acts as a key sensor of oxidative and electrophilic stress: in normal conditions, the BCR(KEAP1) complex mediates ubiquitination and degradation of NFE2L2/NRF2, a transcription factor regulating expression of many cytoprotective genes. In response to oxidative stress, different electrophile metabolites trigger non-enzymatic covalent modifications of highly reactive cysteine residues in KEAP1, leading to inactivate the ubiquitin ligase activity of the BCR(KEAP1) complex, promoting NFE2L2/NRF2 nuclear accumulation and expression of phase II detoxifying enzymes. In response to selective autophagy, KEAP1 is sequestered in inclusion bodies following its interaction with SQSTM1/p62, leading to inactivation of the BCR(KEAP1) complex and activation of NFE2L2/NRF2. The BCR(KEAP1) complex also mediates ubiquitination of SQSTM1/p62, increasing SQSTM1/p62 sequestering activity and degradation (By similarity). The BCR(KEAP1) complex also targets BPTF and PGAM5 for ubiquitination and degradation by the proteasome (By similarity).
  Evidence for the pathway: by similarity
